Organism: Staphylococcus aureus (strain MRSA252)

Sub-pathway: pimeloyl-CoA from pimelate
Step 1 of 1: 6-carboxyhexanoate--CoA ligase, gene bioW (SAR2513), UniProt Q6GE10, EC 6.2.1.14
  heptanedioate + ATP + CoA = 6-carboxyhexanoyl-CoA + AMP + diphosphate [RHEA:14781]
  Cofactors: Mg(2+)
  Function: Catalyzes the transformation of pimelate into pimeloyl-CoA with concomitant hydrolysis of ATP to AMP.
  Evidence for the pathway: by sequence model

Pathway: pimeloyl-CoA biosynthesis (metabolic intermediate metabolism) in Staphylococcus aureus (strain MRSA252).
